Relations of Homo sapiens ATP6V1E2 in Recon X, through Pathway Commons
The pairs below are inferred automatically from reactions and complexes. Any citations are for those, not for the pair itself.

ATP6V1E2 catalyses a step that follows the step catalysed by ABTB2 [PMID 1657986, 10224039, 12054464, 12628346]; AQP8 [PMID 10224039, 12628346, 15749715]; CA1 [PMID 120192, 234739, 1554744, 2169869, 3080418, 4994926 and 21 more]; CA12 [PMID 7574487, 10224039, 11101628, 11172051, 11676494, 12628346 and 1 more]; CA13 [PMID 120192, 234739, 1554744, 2169869, 3080418, 4994926 and 21 more]; CA2 [PMID 120192, 234739, 1554744, 2169869, 3080418, 4994926 and 21 more]; CA3 [PMID 120192, 234739, 1554744, 2169869, 3080418, 4994926 and 21 more]; CA4 [PMID 7574487, 10224039, 11101628, 11172051, 11676494, 12628346 and 1 more]; CA7 [PMID 120192, 234739, 1554744, 2169869, 3080418, 4994926 and 21 more]; CA9 [PMID 7574487, 10224039, 11101628, 11172051, 11676494, 12628346 and 1 more]; CAT [PMID 1657986, 10224039, 12054464, 12628346]; ITPA [PMID 10224039, 10727395, 12628346]; NME1 [PMID 10224039, 12628346]; NME1-NME2 [PMID 10224039, 12628346]; NME2 [PMID 10224039, 12628346]; NME3 [PMID 10224039, 12628346]; NME4 [PMID 10224039, 12628346]; NME5 [PMID 10224039, 12628346]; NME6 [PMID 10224039, 12628346]; NME7 [PMID 10224039, 12628346]; NUDT2 [PMID 7767787, 9479504, 10224039, 12628346]; PKLR [PMID 1896471, 2040271, 3126495, 10224039, 11960989, 12628346 and 5 more]; PKM [PMID 1896471, 2040271, 3126495, 10224039, 11960989, 12628346 and 5 more]; SGPL1 [PMID 1459, 8132483, 10224039, 12628346, 14598172, 18406340]; SLC25A19 [PMID 10224039, 11226231, 12628346].
ATP6V1E2 catalyses a step that follows the step catalysed by SLC25A4 [PMID 2648994, 5840415, 5857365, 9587671, 10224039, 11809823 and 4 more]; SLC5A1 [PMID 2490366, 8063771, 10224039, 11024018, 11034615, 12628346 and 1 more]; TMEM54 [PMID 10224039, 12628346].
ATP6V1E2 catalyses a step that precedes the step catalysed by AK1 [PMID 40615, 10224039, 11912132, 12628346, 17662945]; AK5 [PMID 9434148, 10224039, 12628346]; AK7 [PMID 10224039, 12628346]; GUK1 [PMID 177353, 211390, 6248551, 8663313, 10224039, 12628346 and 1 more]; MTAP [PMID 2543672, 3091600, 6785752, 10224039, 12628346, 16000004 and 2 more]; NME1 [PMID 10224039, 12628346]; NME1-NME2 [PMID 10224039, 12628346]; NME2 [PMID 10224039, 12628346]; NME3 [PMID 10224039, 12628346]; NME4 [PMID 10224039, 12628346]; NME5 [PMID 10224039, 12628346]; NME6 [PMID 10224039, 12628346]; NME7 [PMID 10224039, 12628346]; PKLR [PMID 1896471, 2040271, 3126495, 10224039, 11960989, 12628346 and 5 more]; PKM [PMID 1896471, 2040271, 3126495, 10224039, 11960989, 12628346 and 5 more]; PYGB [PMID 2667896, 3346228, 10224039, 10949035, 12628346, 17662945]; PYGL [PMID 2667896, 3346228, 10224039, 10949035, 12628346, 17662945]; PYGM [PMID 2667896, 3346228, 10224039, 10949035, 12628346, 17662945]; RRM1 [PMID 10224039, 12628346, 14729598]; RRM2 [PMID 10224039, 12628346, 14729598]; SGPL1 [PMID 1459, 8132483, 10224039, 12628346, 14598172, 18406340]; SLC25A4 [PMID 2648994, 5840415, 5857365, 9587671, 10224039, 11809823 and 4 more]; TMEM54 [PMID 10224039, 12628346].
ATP6V1E2 controls consumption of ATP(4-) [PMID 10224039, 12628346, 17662945]; water [PMID 10224039, 12628346, 17662945].
ATP6V1E2 controls production of ADP [PMID 10224039, 12628346]; hydrogenphosphate [PMID 10224039, 12628346, 17662945]; proton [PMID 10224039, 12628346].
ATP6V1E2 is in a complex with ATP6V1A; ATP6V1B1; ATP6V1B2; ATP6V1C1; ATP6V1C2; ATP6V1D; ATP6V1F; ATP6V1G1; ATP6V1G2; ATP6V1G3; ATP6V1H.